Organism: Homo sapiens

Components:
SF3A3 (Splicing factor 3A subunit 3, UniProt Q12874)
SF3A2 (Splicing factor 3A subunit 2, UniProt Q15428)
SF3A1 (Splicing factor 3A subunit 1, UniProt Q15459)

Reactome: R-HSA-71967
PDB structures: 2dt7
Evidence: biological system reconstruction evidence based on inference from background scientific knowledge used in manual assertion (ECO:0005547)
References: PMID 10882114, PMID 21349847

Complex: SF3A complex
Complex Portal accession: CPX-2565

Role in in pre-mRNA splicing. The SF3A complex (CPX-2565) is incorporated into the 15S U2 small nuclear ribonucleoprotein (snRNP) consisting of the SF3B complex (CPX-2227) and 12S U2snRNP, to form the functional 17S U2 snRNP.

Gene Ontology: U2-type spliceosomal complex (GO:0005684); U2 snRNA binding (GO:0030620); nucleus (GO:0005634); pre-mRNA binding (GO:0036002); mRNA splicing, via spliceosome (GO:0000398)